Zbtb7c (MGI:MGI:2443302)
Organism: Mus musculus
Type: Gene Ontology causal activity model

Annotated activities:
- Zbtb7c acts causally upstream of or within positive regulation of transcription by RNA polymerase II [direct assay: PMID 22331133]
- Zbtb7c acts causally upstream of or within positive regulation of fat cell differentiation [mutant phenotype: PMID 22331133]
- Zbtb7c acts causally upstream of or within regulation of RNA polymerase II regulatory region sequence-specific DNA binding [direct assay: PMID 22331133]
- Zbtb7c has protein binding; input Srebf1 [physical interaction: PMID 22331133]
Other statements:
- Zbtb7c (located in nucleus) [direct assay: PMID 22331133]